Putative biosynthetic pathway of 1 and 2 in marine sediment-derived Streptomyces griseorubens strain DSD069
Anthracycline Shunt Metabolites From Philippine Marine Sediment-Derived Streptomyces Destroy Cell Membrane Integrity of Multidrug-Resistant Staphylococcus aureus. Melissa June V. Paderog, et al. Front Microbiol. 2020;11:743. PMC7193051, SCHEME 1
